TRIM41 (tripartite motif containing 41)
Signalling relations curated in SPIKE. Organism: Homo sapiens.

Interacts with: ZBTB8A (IP) [PMID 16189514]; DLG3 (Y2H) [PMID 16169070]; UBE2I (Y2H) [PMID 19549727]; AKTIP (Y2H) [PMID 19549727]; MPP3 (IP) [PMID 16169070]; ZNF473 (IP) [PMID 16189514]; ZNF263 (IP) [PMID 16189514]